# Complement C1s subcomponent precursor (gene C1S, UniProt P09871, HMDBP07481, locus 12p13); also called C1 esterase[Contains: Complement C1s subcomponent heavy chain, Complement C1s subcomponent light chain]

Organism: Homo sapiens
EC: 3.4.21.42
Location: Cytoplasmic
Specific function: C1s B chain is a serine protease that combines with C1q and C1s to form C1, the first component of the classical pathway of the complement system. C1r activates C1s so that it can, in turn, activate C2 and C4
Domains: Trypsin (PF00089), Sushi (PF00084), EGF (PF00008), CUB; (PF00431)

## Associated metabolites
Calcium

## Gene Ontology
Component: extracellular region
Function: ion binding; serine-type endopeptidase activity; endopeptidase activity; peptidase activity; cation binding; binding; catalytic activity; hydrolase activity; calcium ion binding
Process: macromolecule metabolism; cellular protein metabolism; complement activation; humoral immune response; defense response; response to biotic stimulus; protein metabolism; immune response; proteolysis; metabolism; physiological process; response to stimulus

## References
PMID 3500856, PMID 2831944, PMID 2459702, PMID 9794427, PMID 2553984, PMID 3007145, PMID 6362661, PMID 1854725, PMID 2007122, PMID 7779774, PMID 11390518